MNXR162697: Sphingomyelin Synthase, Formation of Sm (D18:1/23:0)

Reaction: Ceramide (homo sapiens) (MNXM1103817) + phosphatidylcholine(1+) (MNXM726687) = Diacylglycerol (homo sapiens) (MNXM738565) + Sm (D18:1/23:0), Sphingomyelin (MNXM744899)
Not balanced or not checked.
Compounds:
- Ceramide (homo sapiens) (MNXM1103817; biggM:crm_hs), C19H36NO3*, charge 0, SMILES [*]C(=O)N[C@@H](CO)[C@H](O)/C=C/CCCCCCCCCCCCC
- phosphatidylcholine(1+) (MNXM726687; chebi:49183), C10H19NO8P*2, charge 1, SMILES [*]C(=O)OCC(COP(=O)(O)OCC[N+](C)(C)C)OC([*])=O
- Diacylglycerol (homo sapiens) (MNXM738565; biggM:dag_hs), C47H68O5, charge 0, SMILES CCC=CC/C=C\C/C=C\C/C=C\C/C=C\CC=CCCC(=O)OC[C@H](CO)OC(=O)CC/C=C\C/C=C\C/C=C\C/C=C\C/C=C\C/C=C\CC
- Sm (D18:1/23:0), Sphingomyelin (MNXM744899; biggM:sphmyln18123_hs), C46H94N2O6P, charge 1, SMILES CCCCCCCCCCCCC/C=C/C(O)C(COP(=O)(O)OCC[N+](C)(C)C)NC(=O)CCCCCCCCCCCCCCCCCCCCCC

The same reaction in each source database:
- BiGG SMS16 (Sphingomyelin Synthase, Formation of Sm (D18:1/23:0)): Diacylglycerol (homo sapiens) + Sm (D18:1/23:0), Sphingomyelin = Ceramide (homo sapiens) + Phosphatidylcholine (homo sapiens)
